Text mining of the figure suggests these Homo sapiens genes: EGFR, GRB2, PLCG1, GPCPD1, PC, LYPLA1

Paper: PMC8540409
Pathway figure: Metabolomics Investigation of the Metabolic Changes of Raji B Lymphoma Cells Undergoing Apoptosis Induced by Zinc Ions
